Propanoate metabolism in Lactiplantibacillus plantarum
Subsystem of Koduru2022 - Lactobacillus plantarum ATCC8014 (BioModels MODEL2210190006), a genome-scale metabolic model of Lactiplantibacillus plantarum. It holds 7 reactions and 4 genes.

reaction | equation | compartment | EC | gene rule | PMID
ATP:acetate phosphotransferase | ATP + Propionate (n-C3:0) ⇌ ADP + Propanoyl phosphate | cytoplasm | 2.7.2.1 | COBRAProtein35 | -
Phosphate acetyltransferase | Phosphate + Propanoyl-CoA ⇌ CoA + Propanoyl phosphate | cytoplasm | 2.3.1.8 | COBRAProtein617 | -
1,3-propanediol dehydrogenase | Propane-1,3-diol + NAD+ ⇌ 3-Hydroxypropanal + H+ + NADH | cytoplasm | 1.1.1.202 | COBRAProtein591 | -
2 oxobutanoyl coa phosphotransacetylation | 2 Methylbutanoyl CoA + Phosphate → 2 methylbutanoyl p + CoA | cytoplasm | - | COBRAProtein617 | -
isovaleryl coa phosphotransacetylation | Isovaleryl_CoA + Phosphate → CoA + isovaleryl_phosphate | cytoplasm | - | COBRAProtein617 | -
isobutyryl phosphotransacetylase | Isobutyryl_CoA + Phosphate → CoA + isobutyryl_phosphate | cytoplasm | - | COBRAProtein617 | -
propanoyl CoA formate C propanoyltransferase | 2-Oxobutanoate + CoA ⇌ Formate + Propanoyl-CoA | cytoplasm | 2.3.1, 2.3.1.54 | COBRAProtein530 | -

Genes: COBRAProtein35, COBRAProtein591, COBRAProtein617, COBRAProtein530